An enzyme

Reaction
- beta-L-fucopyranose + NADP+ = L-fucono-1,5-lactone + NADPH + H+

Reactions in KEGG
- beta-L-Fucopyranose + NADP+ <=> L-Fucono-1,5-lactone + NADPH + H+ (R13105)

Substrates
- beta-L-fucopyranose; NADP+

Products
- L-fucono-1,5-lactone; NADPH; H+

Pathways
- Fructose and mannose metabolism (map00051)
- Metabolic pathways (map01100)
- Microbial metabolism in diverse environments (map01120)

The enzyme described above: L-fucose dehydrogenase
EC 1.1.1.435
Class: Oxidoreductases > Acting on the CH-OH group of donors > With NAD+ or NADP+ as acceptor
Systematic name: beta-L-fucopyranose:NADP+ 1-oxidoreductase

Comment
- The enzyme, characterized from the bacterium Burkholderia multivorans, participates in an L-fucose degradation pathway. The enzyme catalyses the oxidation of beta-L-fucopyranose to L-fucono-1,5-lactone, which is unstable and is rapidly converted to L-fucono-1,4-lactone. The alpha anomer is not recognized. The enzyme can also act on beta-L-galactopyranose and D-arabinose with lower activity. NADP+ is a better cosubstrate than NAD+.

Orthologs
- L-fucose dehydrogenase (K18333)

History
- EC 1.1.1.435 created 2022

References
- Hobbs ME et al. Discovery of an L-fucono-1,5-lactonase from cog3618 of the amidohydrolase superfamily. Biochemistry 52:239-53 (2013) PMID:23214453
